Organism: Homo sapiens
Source: CORUM
Cell line: COS cells
Purification: coimmunoprecipitation
Reference: PMID 19142223

Subunits (4):
- XRCC6 (X-ray repair cross complementing 6): X-ray repair cross-complementing protein 6
- PRKDC (protein kinase, DNA-activated, catalytic subunit): DNA-dependent protein kinase catalytic subunit
- XRCC5 (X-ray repair cross complementing 5): X-ray repair cross-complementing protein 5
- DTNBP1 (dystrobrevin binding protein 1): Dysbindin

Complex: DTNBP1 (splice variant 1A)-PRKDC-XRCC5-XRCC6 complex
The DNA-dependent protein kinase (DNA-PK) complex interacts only with dysbindin-1 splice isoforms A (Q96EV8-1) and B (Q96EV8-3), but not with C. isoforms A and B localized in nucleus, where the kinase complex exist, whereas the isoform C was found exclusively in cytosol. Furthermore, results of phosphorylation assay suggest that the DNA-PK complex phosphorylated dysbindin-1 isoforms A and B in cells. These observations suggest that DNA-PK regulates the dysbindin-1 isoforms A and B by phosphorylation in nucleus. Isoform C does not contain exons from 1 to 6. Dysbindin 1A is a splice variant of DTNBP1 (Q96EV8-1).
Functions: regulation of DNA-templated transcription
